MetaCyc pathway: p-cumate degradation

10 reactions in ModelSEED biochemistry, ordered through shared intermediates.

1. rxn00171 | acetaldehyde:NAD+ oxidoreductase (CoA-acetylating) | NAD + CoA + Acetaldehyde <=> NADH + Acetyl-CoA + H+ | EC 1.2.1.10; dG'0 -4.9 +/- 0.6 kcal/mol (openTECR)
2. rxn00540 | 4-hydroxy-2-oxopentanoate pyruvate-lyase (acetaldehyde-forming) | Pyruvate + Acetaldehyde <=> 4-Hydroxy-2-oxovalerate | EC 4.1.3.39; dG'0 -2.4 +/- 0.5 kcal/mol (eQuilibrator)
3. rxn46208 | unnamed reaction | 4-Hydroxy-2-oxovalerate <=> H2O + (2Z)-2-hydroxypenta-2,4-dienoate | dG'0 5.1 +/- 0.5 kcal/mol (eQuilibrator)
4. rxn03561 | R05247 | NADH + O2 + H+ + p-Cumate => NAD + cis-2,3-Dihydroxy-2,3-dihydro-p-cumate | EC 1.13.11.-, 1.14.12.-, 1.14.12.25
5. rxn03555 | cis-2,3-dihydroxy-2,3-dihydro-p-cumate:NAD+ oxidoreductase | NAD + cis-2,3-Dihydroxy-2,3-dihydro-p-cumate <=> NADH + H+ + 2,3-Dihydroxy-p-cumate | EC 1.3.1.58
6. rxn03562 | R05248 | O2 + 2,3-Dihydroxy-p-cumate => H+ + 2-Hydroxy-3-carboxy-6-oxo-7-methylocta-2,4-dienoate | EC 1.13.11.-
7. rxn03678 | 2-Hydroxy-3-carboxy-6-oxo-7-methylocta-2,4-dienoate carboxy-lyase | H+ + 2-Hydroxy-3-carboxy-6-oxo-7-methylocta-2,4-dienoate => CO2 + 2-Hydroxy-6-oxo-7-methylocta-2,4-dienoate | EC 4.1.1.-
8. rxn24185 | RXN-668.c | H2O + 2-Hydroxy-6-oxo-7-methylocta-2,4-dienoate => H+ + Isobutyrate + 2-keto-4-pentenoate | EC 3.7.1.-; dG'0 -16.8 +/- 0.6 kcal/mol (eQuilibrator)
9. rxn17400 | 2-keto-4-pentenoate (vinylpyruvate)hydratase | H2O + 2-keto-4-pentenoate <=> 4-Hydroxy-2-oxovalerate | EC 4.2.1.80; dG'0 -0.6 +/- 0.4 kcal/mol (eQuilibrator)
10. rxn44939 | unnamed reaction | H2O + 2-Hydroxy-6-oxo-7-methylocta-2,4-dienoate => H+ + Isobutyrate + (2Z)-2-hydroxypenta-2,4-dienoate | dG'0 -12.3 +/- 0.6 kcal/mol (eQuilibrator)

Classes: Aromatic Compound Degradation; Degradation/Utilization/Assimilation

Contained in: p-cymene degradation

Contains: 2-hydroxypenta-2,4-dienoate degradation; p-cumate degradation to 2-hydroxypentadienoate